# Cytochrome b (UniProt Q5ERT9, BMDBP01560)

Organism: Bos taurus
Type: enzyme
General function: Energy production and conversion
Specific function: Component of the ubiquinol-cytochrome c reductase complex (complex III or cytochrome b-c1 complex) that is part of the mitochondrial respiratory chain. The b-c1 complex mediates electron transfer from ubiquinol to cytochrome c. Contributes to the generation of a proton gradient across the mitochondrial membrane that is then used for ATP synthesis.

## Associated metabolites
Heme